Reaction: dCMP + NDP = 2'-deoxycytidine + Nucleoside triphosphate
Not balanced or not checked.
Compounds:
- dCMP (MNXM266; chebi:57566), C9H12N3O7P, charge -2, SMILES NC1=NC(=O)N([C@H]2C[C@H](O)[C@@H](COP(=O)([O-])[O-])O2)C=C1
- NDP (MNXM735702; keggC:C00454), C5H11O10P2*, charge 0, SMILES [*][C@@H]1O[C@H](COP(=O)(O)OP(=O)(O)O)[C@@H](O)[C@H]1O
- 2'-deoxycytidine (MNXM704; chebi:15698), C9H13N3O4, charge 0, SMILES NC1=NC(=O)N([C@H]2C[C@H](O)[C@@H](CO)O2)C=C1
- Nucleoside triphosphate (MNXM729016; keggC:C00201), C5H12O13P3*, charge 0, SMILES [*][C@@H]1O[C@H](COP(=O)(O)OP(=O)(O)OP(=O)(O)O)[C@@H](O)[C@H]1O

The same reaction in each source database:
- KEGG: Nucleoside triphosphate + Deoxycytidine <=> NDP + dCMP

Names: NTP:deoxycitidine 5'-phosphotransferase; deoxycytidine kinase
EC numbers: 2.7.1.74 (deoxycytidine kinase)
Source identifiers: KEGG R02321
MetaNetX MNXR147614
